CRAT (Carnitine O-acetyltransferase, P43155, 1), Homo sapiens

Lipid metabolism enzyme curated in SwissLipids (SLP:000001057). Curated reactions: 13.

- acetyl-CoA + (R)-carnitine => (R)-O-acetylcarnitine + CoA [RHEA:21137]
- propionyl-CoA + (R)-carnitine => O-propanoyl-(R)-carnitine + CoA [RHEA:44977]
- (R)-carnitine + butanoyl-CoA => O-butanoyl-(R)-carnitine + CoA [RHEA:44981]
- hexanoyl-CoA + (R)-carnitine => CoA + O-hexanoyl-(R)-carnitine [RHEA:44973]
- octanoyl-CoA + (R)-carnitine => CoA + (R)-octanoylcarnitine [RHEA:17178]
- (R)-carnitine + decanoyl-CoA => CoA + O-decanoyl-(R)-carnitine [RHEA:44829]
- 5-methylhexanoyl-CoA + (R)-carnitine => O-3-methylbutanoyl-(R)-carnitine + CoA [RHEA:44985]
- (R)-carnitine + isobutanoyl-CoA => CoA + O-isobutanoyl-(R)-carnitine [RHEA:44989]
- 2-methylbutanoyl-CoA + (R)-carnitine => O-2-methylbutanoyl-(R)-carnitine + CoA [RHEA:44993]
- (R)-carnitine + acetoacetyl-CoA => CoA + O-3-oxobutanoyl-(R)-carnitine [RHEA:44997]
- 3-hydroxybutanoyl-CoA(4-) + (R)-carnitine => CoA + O-3-hydroxybutanoyl-(R)-carnitine [RHEA:45001]
- (R)-carnitine + 4,8-dimethylnonanoyl-CoA => O-4,8-dimethylnonanoyl-(R)-carnitine + CoA [RHEA:44861]
- (R)-carnitine + 2,6-dimethylheptanoyl-CoA => CoA + O-2,6-dimethylheptanoyl-(R)-carnitine [RHEA:45005]